Cyclamic acid (USAN)
KEGG drug D02442
Also called: Hexamic acid (TN)

## Properties
- Formula: C6H13NO3S
- Exact mass: 179.0616
- Mol weight: 179.24

## Efficacy
- Sweetener (non-nutritive)

## Comment
- Same as: C02824
- Chemical structure group: DG02871

## Cross-references
- CAS: 100-88-9
- PubChem: 7849500
- ChEBI: 15964
- LigandBox: D02442
- NIKKAJI: J4.986G
